S-adenosyl-L-methionine:2-(3-carboxy-3-aminopropyl)-L-histidine-[translation elongation factor 2] methyltransferase
KEGG reaction R10306

Equation
3 S-Adenosyl-L-methionine + Peptide 2-(3-carboxy-3-aminopropyl)-L-histidine <=> 3 S-Adenosyl-L-homocysteine + Peptide diphthine

Compounds
S-Adenosyl-L-methionine (C00019, C15H22N6O5S)
S-Adenosyl-L-homocysteine (C00021, C14H20N6O5S)
Peptide diphthine (C01573, C14H21N5O4R2)
Peptide 2-(3-carboxy-3-aminopropyl)-L-histidine (C04441, C11H15N5O4R2)

Substrate-product pairs
S-Adenosyl-L-methionine / S-Adenosyl-L-homocysteine (RC00003)
Peptide diphthine / Peptide 2-(3-carboxy-3-aminopropyl)-L-histidine (RC02308)

Enzymes
diphthine synthase (EC 2.1.1.98)

Orthologs
diphthine synthase (dph5, K20215)

Cross-references
RHEA: 36418
